Organism: Homo sapiens
EC: 4.2.1.1
Location: Mitochondrion
General function: Involved in carbonate dehydratase activity
Specific function: Reversible hydration of carbon dioxide.
Domains: Carb_anhydrase (PF00194)

## Reactions
Hydrogen carbonate = CO(2)+ Water = CO(2) (experimental data)
reaction R00132 (experimental data)

## Associated metabolites
Carbon dioxide; Hydrogen carbonate; Zinc; Water; Zonisamide (PMID 19703035, 18537527, 15837316, 18782051, 17762320, 17582922)

## Gene Ontology
Biological process: bicarbonate transport; one-carbon metabolic process; small molecule metabolic process
Cellular component: mitochondrial matrix
Component: intracellular membrane-bounded organelle; mitochondrion; membrane-bounded organelle; organelle
Function: cation binding; carbonate dehydratase activity; ion binding; metal ion binding; hydro-lyase activity; carbon-oxygen lyase activity; binding; catalytic activity; transition metal ion binding; zinc ion binding; lyase activity
Molecular function: carbonate dehydratase activity; zinc ion binding; metal ion binding
Process: metabolic process; cellular metabolic process; one-carbon metabolic process

## References
PMID 14702039, PMID 15489334, PMID 19186056, PMID 19206230, PMID 17314045, PMID 17705204, PMID 10409679

Protein: Carbonic anhydrase 5B, mitochondrial (gene CA5B, UniProt Q9Y2D0, HMDBP03020, locus Xp21.1); also called CA-VB, Carbonate dehydratase VB, Carbonic anhydrase VB